Enzyme: Pak1
Species: Mus musculus
Database: iPTMnet
Note: the organism is that of the substrates

Substrates (phosphorylation sites) (1):
- Pak1 (p21 (RAC1) activated kinase 1): T423 (UniProt); PMID 22669945
